# conserved hypothetical protein (PA2002); also called atoE

Organism: Pseudomonas aeruginosa PAO1
Location: Cytoplasmic Membrane